S-Methyl GSH (cpd08203) in ModelSEED biochemistry

formula C11H18N3O6S, charge -1, mass 320.0; SMILES CSC[C@H](NC(=O)CC[C@H]([NH3+])C(=O)[O-])C(=O)NCC(=O)[O-]; InChIKey QTQDDTSVRVWHMO-BQBZGAKWSA-M

Synonyms: S-methylglutathione; S-Methylglutathione; S-methyl glutathione; gamma-L-glutamyl-(S-methyl)-L-cysteinyl-glycine

KEGG C11347; MetaCyc S-METHYLGLUTATHIONE; ChEBI 141467

Formed in:
- GSH + Methylcobalamin + apo-[alkylcobalamin reductase] <=> H+ + S-Methyl GSH + cob(I)alamin-[alkylcobalamin reductase] (rxn55404)
Consumed in:
- H2O + S-Methyl GSH <=> Glycine + gamma-L-glutamyl-(S)-methyl-L-cysteine (rxn42150, EC 3.4.16.-)
- H2O + S-Methyl GSH <=> L-Glutamate + S-methyl-L-cysteinylglycine (rxn47149)